Reaction: D-alanine + L-alanine-D-glutamate-meso-2,6-diaminoheptanedioate = L-alanine-D-glutamate-meso-2,6-diaminoheptanedioate-D-alanine + H2O
Not balanced or not checked.
Compounds:
- D-alanine (MNXM1105731; chebi:57416), C3H7NO2, charge 0, SMILES C[C@@H]([NH3+])C(=O)[O-]
- L-alanine-D-glutamate-meso-2,6-diaminoheptanedioate (MNXM1107672; seedM:cpd15386)
- L-alanine-D-glutamate-meso-2,6-diaminoheptanedioate-D-alanine (MNXM59271; biggM:LalaDgluMdapDala), C18H30N5O9, charge -1, SMILES CC([NH3+])C(=O)NC(CCCC(NC(=O)CCC(NC(=O)C(C)[NH3+])C(=O)[O-])C(=O)[O-])C(=O)[O-]
- H2O (WATER; mnx:WATER), H2O, charge 0, SMILES [H]O[H]

The same reaction in each source database:
- ModelSEED: H2O + L-alanine-D-glutamate-meso-2,6-diaminoheptanedioate-D-alanine = D-Alanine + L-alanine-D-glutamate-meso-2,6-diaminoheptanedioate

Names: tetrapeptide L,D-carboxypeptidase (periplasm); 4PCPpp; tetrapeptide L,D-carboxypeptidase; 4PCP

Source identifiers: ModelSEED rxn08007, ModelSEED rxn39043
MetaNetX MNXR192671
